Relations of Homo sapiens CLPTM1 in Comparative Toxicogenomics Database, through Pathway Commons

CLPTM1 is affected by 14-Deoxy-11,12-didehydroandrographolide [PMID 22101062]; 17beta-estradiol [PMID 16705744, 19167446]; 2,3-dimethoxynaphthalene-1,4-dione [PMID 17547211]; 4,4'-sulfonyldiphenol [PMID 34186270]; Aflatoxin B2 alpha [PMID 30157460]; Bisphenol B [PMID 34186270]; Mercury [PMID 16823088, 17547211]; N-nitrosodimethylamine [PMID 17547211]; Selenium [PMID 19244175]; acrolein [PMID 32699268]; aflatoxin B1 [PMID 27153756]; alpha-pinene [PMID 32699268]; antimony(0) [PMID 17547211]; aristolochic acid A [PMID 33212167]; benzo[a]pyrene [PMID 30157460]; benzo[e]pyrene [PMID 30157460]; bisphenol A [PMID 29275510, 34186270, 37567409]; bisphenol F [PMID 34186270]; bortezomib [PMID 20977926]; chromium atom [PMID 17547211]; dipotassium bis[mu-tartrato(4-)]diantimonate(2-) trihydrate [PMID 17547211]; disodium selenite [PMID 18175754]; genistein [PMID 16705744]; ivermectin [PMID 32959892]; leflunomide [PMID 28988120].
CLPTM1 is affected by methapyrilene [PMID 30157460]; methotrexate [PMID 17400583]; nickel dichloride [PMID 17547211]; ozone [PMID 32699268]; paracetamol [PMID 22230336, 33387578]; perfluorooctanoic acid [PMID 26879310]; potassium dichromate [PMID 17547211]; temozolomide [PMID 31758290]; urethane [PMID 28818685]; volatile organic compound [PMID 32699268].